Type: protein
Organism: Homo sapiens

Targets:
1. [this protein] up-regulates the activity of AKT (protein family) by phosphorylation at Tyr176. PMID 20333297
2. [this protein] up-regulates the activity of AKT1 by phosphorylation at Tyr176. PMID 20333297
3. [this protein] up-regulates the activity of AR by phosphorylation at Tyr269, Tyr365. PMID 20383201, PMID 25950519
4. [this protein] up-regulates SNX9 by phosphorylation. PMID 16316319
5. [this protein] up-regulates the activity of STAT1 by phosphorylation at Tyr701. PMID 28739485
6. [this protein] up-regulates the activity of STAT3 by phosphorylation at Tyr705. PMID 28739485
7. [this protein] up-regulates the activity of [this protein] by phosphorylation at Tyr284. PMID 16472662
8. [this protein] up-regulates [this protein] by phosphorylation at Tyr284. PMID 14506255
9. [this protein] up-regulates the activity of WASL by phosphorylation. PMID 31769754
10. [this protein] up-regulates the activity of WWP2 by phosphorylation. PMID 36773333
11. [this protein] down-regulates the activity of KDM3A by phosphorylation at Tyr1114. PMID 25148682

Regulator: TNK2
Identifier: Q07912
Protein name: Activated CDC42 kinase 1